(2R,3R)-Flavan-3-ol
KEGG compound C22577

[Properties]
- Formula: C15H14O2
- Exact mass: 226.0994
- Mol weight: 226.27

[Reactions]
- (2R,3R)-Flavan-3-ol + 2 NAD+ <=> Anthocyanidin with a 3-hydroxy group + 2 NADH + H+ (R07351, EC 1.3.1.77)
- (2R,3R)-Flavan-3-ol + 2 NADP+ <=> Anthocyanidin with a 3-hydroxy group + 2 NADPH + H+ (R07352, EC 1.3.1.77)

[Comment]
- Generic compound in reaction hierarchy

[Cross-references]
- PubChem: 497619936
